Data on one enzyme class from the literature (BRENDA) (part 2 of 2)
Reaction: S-adenosyl-L-methionine + Guanidinoacetate = S-adenosyl-L-homocysteine + Creatine
Natural substrates and products in Sus scrofa: S-adenosyl-L-methionine + guanidinoacetate -> S-adenosyl-L-homocysteine + creatine (biosynthesis of creatine) [Cantoni 1954]; S-adenosyl-L-methionine + guanidinoacetate -> S-adenosyl-L-homocysteine + creatine [Im 1979a, Im 1979b]
Substrates and products in Sus scrofa: S-adenosyl-L-methionine + guanidinoacetate -> S-adenosyl-L-homocysteine + creatine (S-adenosyl-L-methionine is the only possible methyl donor) [Cantoni 1954]; S-adenosyl-L-methionine + guanidinoacetate => S-adenosyl-L-homocysteine + creatine [Brosnan 2009]
Cofactors in Sus scrofa: ATP [Cantoni 1954]
Metals and ions in Sus scrofa: Mg2+ [Cantoni 1954]
Activators (+) in Sus scrofa: CN- [Cantoni 1954]; cysteine [Cantoni 1954]; glutathione (required for maximum activity, can be replaced by other reducing agents) [Cantoni 1954]
Inhibitors (-) in Sus scrofa: p-chloromercuribenzoate (complete inhibition at 1 mM, reversible by addition of glutathione) [Cantoni 1954]; 3-deaza-S-adenosyl-L-homocysteine (competitive with S-adenosylmethionine) [Im 1979a]; S-adenosyl-L-homocysteine (competitive with S-adenosylmethionine) [Im 1979a]; sinefungin (competitive with S-adenosylmethionine) [Im 1979a]; 3-deaza-S-adenosyl-L-homocysteine [Im 1979b]; S-adenosyl-L-homocysteine [Im 1979b]
Ki in Sus scrofa: 0.016 mM for adenosylhomocysteine [Im 1979a]; 0.018 mM for sinefungin [Im 1979a]; 0.039 mM for 3-deaza-S-adenosyl-L-homocysteine [Im 1979a]
KM in Sus scrofa: 0.027 mM for Guanidinoacetate [Im 1979a]; 0.049 mM for S-adenosyl-L-methionine [Im 1979a]
Specific activity in Sus scrofa: 0.022 µmol/min/mg (purified enzyme) [Cantoni 1954]; 27.2 µmol/min/mg (purified enzyme) [Im 1979a]; 0.00035 µmol/min/mg (brain) [Brosnan 2009]; 0.0007 µmol/min/mg (intestine) [Brosnan 2009]; 0.00084 µmol/min/mg (muscle) [Brosnan 2009]; 0.0019 µmol/min/mg (kidney) [Brosnan 2009]; 0.0058 µmol/min/mg (pancreas) [Brosnan 2009]; 0.0286 µmol/min/mg (liver) [Brosnan 2009]
Source tissue in Sus scrofa: liver [Cantoni 1954, Im 1979a, Im 1979b, Brosnan 2009]; blood [Brosnan 2009]; blood plasma [Brosnan 2009]; brain [Brosnan 2009]; brain (low activity) [Brosnan 2009]; intestine (low activity) [Brosnan 2009]; kidney [Brosnan 2009]; kidney (low activity) [Brosnan 2009]; liver (high activity) [Brosnan 2009]; milk [Brosnan 2009]; muscle (low activity) [Brosnan 2009]; pancreas [Brosnan 2009]; pancreas (the piglet pancreatic GAMT activity is only 1% of that found in the liver) [Brosnan 2009]; skeletal muscle [Brosnan 2009]; small intestine [Brosnan 2009]; stomach [Brosnan 2009]
Molecular weight in Sus scrofa: 31000 Da (SDS-PAGE, native PAGE without SDS yields heterogeneity in molecular weight) [Im 1979a]; 31500 Da (gel filtration) [Im 1979a]
pH optimum in Sus scrofa: 7.5 [Cantoni 1954]
Storage in Sus scrofa: -60°C, purified enzyme, stable for months [Im 1979a]
Substrates and products in Branchiostoma belcheri: S-adenosyl-L-methionine + guanidinoacetate -> S-adenosyl-L-homocysteine + creatine [Wang 2008]
Expression in Branchiostoma belcheri: no transcript of GAMT is detected from fertilized egg to blastula stage [Wang 2008]
Localisation in Branchiostoma belcheri: cytoplasm (GAMT is only located in the cytoplasm of epithelial cells but not in nuclei) [Wang 2008]
Source tissue in Branchiostoma belcheri: alimentary tract (weak GAMT expression is detected in the epithelium of alimentary tract) [Wang 2008]; endostyle [Wang 2008]; epithelial cell [Wang 2008]; gill [Wang 2008]; gonad [Wang 2008]; gut [Wang 2008]; nephridium [Wang 2008]; neural cord (GAMT is strongly expressed in all neurons and glia cells of neural cord) [Wang 2008]
Natural substrates and products in Oryctolagus cuniculus: S-adenosyl-L-methionine + guanidinoacetate -> S-adenosyl-L-homocysteine + creatine (biosynthesis of creatine) [Cantoni 1954]
Substrates and products in Oryctolagus cuniculus: S-adenosyl-L-methionine + guanidinoacetate -> S-adenosyl-L-homocysteine + creatine (S-adenosyl-L-methionine is the only possible methyl donor) [Cantoni 1954]
Cofactors in Oryctolagus cuniculus: ATP [Cantoni 1954]
Metals and ions in Oryctolagus cuniculus: Mg2+ [Cantoni 1954]
Activators (+) in Oryctolagus cuniculus: CN- [Cantoni 1954]; cysteine [Cantoni 1954]; glutathione (required for maximum activity, can be replaced by other reducing agents) [Cantoni 1954]
Inhibitors (-) in Oryctolagus cuniculus: p-chloromercuribenzoate (complete inhibition at 1 mM, reversible by addition of glutathione) [Cantoni 1954]
Source tissue in Oryctolagus cuniculus: liver [Cantoni 1954]; muscle [Cantoni 1954]
pH optimum in Oryctolagus cuniculus: 7.5 [Cantoni 1954]
Natural substrates and products in Bos taurus / Cavia porcellus: S-adenosyl-L-methionine + guanidinoacetate -> S-adenosyl-L-homocysteine + creatine (biosynthesis of creatine) [Cantoni 1954]
Substrates and products in Bos taurus / Cavia porcellus: S-adenosyl-L-methionine + guanidinoacetate -> S-adenosyl-L-homocysteine + creatine (S-adenosyl-L-methionine is the only possible methyl donor) [Cantoni 1954]
Cofactors in Bos taurus / Cavia porcellus: ATP [Cantoni 1954]
Metals and ions in Bos taurus / Cavia porcellus: Mg2+ [Cantoni 1954]
Activators (+) in Bos taurus / Cavia porcellus: CN- [Cantoni 1954]; cysteine [Cantoni 1954]; glutathione (required for maximum activity, can be replaced by other reducing agents) [Cantoni 1954]
Inhibitors (-) in Bos taurus / Cavia porcellus: p-chloromercuribenzoate (complete inhibition at 1 mM, reversible by addition of glutathione) [Cantoni 1954]
Source tissue in Bos taurus / Cavia porcellus: liver [Cantoni 1954]
pH optimum in Bos taurus / Cavia porcellus: 7.5 [Cantoni 1954]
Substrates and products in Acomys cahirinus: S-adenosyl-L-methionine + guanidinoacetate -> S-adenosyl-L-homocysteine + creatine [Ireland 2009]
Expression in Acomys cahirinus: up-regulated (GAMT mRNA expression is relatively low until 34 days gestation, in the fetal liver GAMT mRNA and protein expression are also relatively low until 34-37 days gestation, between mid-gestation and term neither GAMT mRNA nor protein can be detected in the placenta) [Ireland 2009]
Source tissue in Acomys cahirinus: brain [Ireland 2009]; liver [Ireland 2009]; placenta [Ireland 2009]
Molecular weight in Acomys cahirinus: 31000 Da (SDS-PAGE) [Ireland 2009]

Enzyme: EC 2.1.1.2: guanidinoacetate N-methyltransferase.
Protein in Sus scrofa: studied in [Cantoni 1954, Im 1979a, Im 1979b]; 7 to 8-d-old piglets, milk from lactating sows [Brosnan 2009]
Names used in Sus scrofa: GAA methyltransferase [Brosnan 2009]; GAMT [Brosnan 2009]; guanidinoacetate methyltransferase [Brosnan 2009]
Protein in Branchiostoma belcheri: gamt (Q3S316) [Wang 2008]
Names used in Branchiostoma belcheri: GAMT [Wang 2008]; guanidinoacetate methyltransferase [Wang 2008]; S-adenosyl-L-methionine:N-guanidinoacetate methyltransferase [Wang 2008]
Protein in Oryctolagus cuniculus: studied in [Cantoni 1954]
Protein in Bos taurus / Cavia porcellus: studied in [Cantoni 1954]
Protein in Acomys cahirinus: spiny mouse [Ireland 2009]
Names used in Acomys cahirinus: GAMT [Ireland 2009]; guanidinoacetate methyltransferase [Ireland 2009]

References:
[Cantoni 1954] Cantoni, G.L.; Vignos, P.J. Enzymatic mechanism of creatine synthesis (1954), J. Biol. Chem., 209, 647-659.
[Im 1979a] Im, Y.S.; Chiang, P.K.; Cantoni, G.L. Guanidoacetate methyltransferase. Purification and molecular properties (1979), J. Biol. Chem., 254, 11047-11050.
[Im 1979b] Im, Y.S.; Cantoni, G.L.; Chiang, P.K. A radioactive assay for guanidoacetate methyltransferase (1979), Anal. Biochem., 95, 87-88.
[Wang 2008] Wang, L.; Chen, D.; Zhang, Y.; Lin, Y.; Li, J.; Zhang, H. Characterization of AGAT, GAMT and CT1 in amphioxus: implications for the evolutionary conservation of creatine metabolism related molecules at the invertebrate-to-vertebrate transition (2008), Dev. Genes Evol., 218, 681-689.
[Ireland 2009] Ireland, Z.; Russell, A.; Wallimann, T.; Walker, D.; Snow, R. Developmental changes in the expression of creatine synthesizing enzymes and creatine transporter in a precocial rodent, the spiny mouse (2009), BMC Dev. Biol., 9, 39.
[Brosnan 2009] Brosnan, J.T.; Wijekoon, E.P.; Warford-Woolgar, L.; Trottier, N.L.; Brosnan, M.E.; Brunton, J.A.; Bertolo, R.F. Creatine synthesis is a major metabolic process in neonatal piglets and has important implications for amino acid metabolism and methyl balance (2009), J. Nutr., 139, 1292-1297.